iECBD_1354: Extracellular exchange
Organism: Escherichia coli 'BL21-Gold(DE3)pLysS AG'
384 reactions.

Boundary reactions, extracellular space, leaves the system: L-Arginine; L-Ascorbate; L-Asparagine; Arsenite; L-Aspartate; Biotin; Butyrate (n-C4:0); Butanesulfonate; Cobinamide; Sn-Glycero-3-phosphoethanolamine; Glycerophosphoglycerol; Sn-Glycero-3-phospho-1-inositol; Cadmium; Glycerophosphoserine; D-Glucose 6-phosphate; D-Galactose; Beta D-Galactose; Cys Gly; Alpha-D-Galactose 1-phosphate; D-Galactarate; Choline; D-Galactonate; L-Galactonate; (R)-Propane-1,2-diol; (S)-Propane-1,2-diol; 1,4-alpha-D-glucan; 1,5-Diaminopentane; 2',3'-Cyclic AMP; 2',3'-Cyclic CMP; 2',3'-Cyclic GMP; Galactitol; D-Galacturonate; D-Glucosamine; D-Glucosamine 6-phosphate; Gamma-butyrobetaine; GDP; D-Gluconate; D-Glucarate; D-Glucuronate; D-Glucuronate 1-phosphate; L-Glutamine; L-Glutamate; 2',3'-Cyclic UMP; 2,3-diaminopropionate; Meso-2,6-Diaminoheptanedioate; 2-Dehydro-3-deoxy-D-gluconate; 3,4-Dihydroxyphenylacetaldehyde; 3 AMP; Glycine; D-Glyceraldehyde; Glycine betaine; 3 CMP; Guanosine 3 phosphate; Glycerol; N,N'-diacetylchitobiose; (R)-Glycerate; Glycerol 2-phosphate; Glycerol 3-phosphate; 3-hydroxycinnamic acid; 3-Hydroxypropanoate; 3-(3-hydroxy-phenyl)propionate; 3 UMP; 4-Aminobutanoate; 4-Hydroxyphenylacetaldehyde; 5-Dehydro-D-gluconate; 5-Methylthio-D-ribose; L-alanine-D-glutamate; Glycolate; GMP; Guanosine; Oxidized glutathione; Reduced glutathione; L-alanine-D-glutamate-meso-2,6-diaminoheptanedioate; L-alanine-D-glutamate-meso-2,6-diaminoheptanedioate-D-alanine; L-alanine-L-glutamate; GTP; Guanine; Acetate; Citrate; Acetoacetate; Hydrogen; Acetaldehyde; N-Acetyl-D-galactosamine; N-Acetyl-D-galactosamine 1-phosphate; Hydrogen peroxide; Hydrogen sulfide; Hepta-acylated core oligosaccharide lipid A (E. coli); N-Acetyl-D-glucosamine; Chloramphenicol; N-Acetyl-D-glucosamine 1-phosphate; Hepta-acylated KDO(2)-lipid (A); Hexadecanoate (n-C16:0); N-Acetyl-D-mannosamine; Hexadecenoate (n-C16:1); CMP; Mercury charged 2; L-Histidine; L-Homoserine; Hexanoate (n-C6:0); N-Acetylmuramate; N-Acetylneuraminate; 4-Amino-4-deoxy-L-arabinose modified core oligosaccharide lipid A; O-Acetyl-L-serine; Adenine; Adenosine; Hypoxanthine; L-Idonate; Adenosylcobalamin; L-Isoleucine; Silver; Agmatine; 2-Oxoglutarate; Beta-Alanine; IMP; Indole; Myo-Inositol; D-Alanine; Inosine; L-Alanine; Isethionic acid; KDO(2)-lipid IV(A); D-Lactate; D-Alanyl-D-alanine; D-Allose; Allantoin; Core oligosaccharide lipid A; AMP; N-Acetyl-D-glucosamine(anhydrous)N-Acetylmuramic acid; L-Lactate; Lactose; L-Leucine; KDO(2)-lipid (A); Cold adapted KDO(2)-lipid (A); Lipoate; L-Arabinose; Arbutin; Aerobactin minus Fe3; Aerobactin; L-Lysine; L-Lyxose; Core oligosaccharide lipid A diphosphate; D-Malate; L-Malate; Methanol; D-Methionine; Maltose; Coprogen; Maltohexaose; Maltopentaose; L-Methionine.

Boundary reactions, extracellular space, leaves the system: L-methionine-R-sulfoxide; L-Methionine Sulfoxide; Maltotriose; Minocycline; Maltotetraose; Coprogen unloaded (no Fe(III)); D-Mannose; Myo-Inositol hexakisphosphate; S-Methyl-L-methionine; D-Mannose 6-phosphate; L-Carnitine; 2(alpha-D-Mannosyl)-D-glycerate; Melibiose; D-Mannitol; D-Carnitine; Methanesulfonate; Nitrous oxide; Nicotinate; NMN; Thiosulfate; Tetradecanoate (n-C14:0); Tetradecenoate (n-C14:1); Tetracycline; Tyramine; Nitric oxide; Nitrite; Nitrate; L-Tyrosine; Cytosine; Phosphotyrosine; UDP-N-acetyl-D-glucosamine; Novobiocin; (O16 antigen)x4 core oligosaccharide lipid A; Superoxide anion; UDP-N-acetyl-D-galactosamine; UDPglucose; UDPgalactose; Octadecanoate (n-C18:0); Octadecenoate (n-C18:1); Cu+; Octanoate (n-C8:0); Ornithine; UDP-D-glucuronate; UMP; Uracil; Orotate; Phenylacetaldehyde; Phenethylamine; L-Phenylalanine; Protoheme; Urea; Uridine; L-Valine; Xanthine; Xanthosine 5'-phosphate; Xanthosine; D-Xylose; (R)-Pantothenate; Propionate (n-C3:0); Propanal; L-Xylulose; Phenylpropanoate; Hydrogen cyanide; Phosphonate; L-Proline; L-Prolinylglycine; Psicoselysine; Cyanate; O-Phospho-L-serine; Putrescine; D-Cysteine; Pyridoxamine; Pyridoxal; Pyridoxine; Pyruvate; Quinate; Alpha-D-Ribose 5-phosphate; Rifampin; D-Ribose; L-Rhamnose; L-Cysteine; D-Sorbitol; D-Serine; L-Serine; Shikimate; Cytidine; Sulfur dioxide; Sulfite; Spermidine; Succinate; Sucrose; Sulfoacetate; D-tartrate; L-tartrate; Taurine; Deoxyadenosine; Thiocyanate; Thiamin; L-Threonine; L-Threonine O-3-phosphate; Thymine; Thymidine; DAMP; Trimethylamine; Trimethylamine N-oxide; Trehalose; L-Tryptophan; Decanoate (n-C10:0); DCMP; Deoxycytidine; Dodecanoate (n-C12:0); DGMP; Deoxyguanosine; Dihydroxyacetone; DIMP C10H12N4O7P; Deoxyinosine; Dimethyl sulfide; Dimethyl sulfoxide; Dopamine; Doxorubicin; DTMP; DUMP; Deoxyuridine; (enterobacterial common antigen)x4 core oligosaccharide lipid A; Phosphoethanolamine KDO(2)-lipid (A); Enterochelin; Ethanolamine; Ethanesulfonate; Ethanol; D-Fructose 6-phosphate; Formaldehyde; Fe(III)dicitrate; Ferric 2,3-dihydroxybenzoylserine; Fe(III)hydroxamate; Fe(III)hydoxamate, unloaded; Ferrichrome; Ferrichrome minus Fe(III); Fe-enterobactin; Generic ferrioxamine-Fe-III; Ferroxamine minus Fe(3); Formate; D-Fructose; Fructoselysine; D-Fructuronate; L-Fucose; Fumarate; Fusidic acid; D-Glucose 1-phosphate; Sn-Glycero-3-phosphocholine; 2-3-dihydroxybenzoylserine trimer.

Boundary reactions, extracellular space, leaves the system: Tetrathionate; Salmochelin-S4; Oxaloacetate; Salmochelin-S2-Fe-III; Ferrioxamine-B-fe; L Cystine; 4-Hydroxyphenylacetate; 2-3-dihydroxybenzoylserine trimer-Fe-III; 4-Aminobenzoate; Deoxyribose; Salmochelin-S4-Fe-III; D-Glycerate 2-phosphate; Cis-Aconitate; Formamide; Membrane LPS mixture; Salmochelin-SX; 2-Aminoethylphosphonate; Isocitrate; Ferrioxamine-B; Tricarballylate; Phosphoenolpyruvate; Trithionate; 4-Hydroxy-L-threonine; O-antigen-x20-core-oligosaccharide-lipid-A; Residual-atoms-of-reaction-DMBZIDSYN; Ferrioxamine-E-fe; Ferrioxamine-E; Undecaprenyl diphosphate galactose-rhamnose-mannose-abequose-acetyl; Salmochelin-S2; Aminoimidazole-riboside; 1-deoxy-D-xylulose; 3-Phospho-D-glycerate; Ferrioxamine-G-fe; N Ribosylnicotinamide; 3 Nitrotyramine; Undecaprenyl diphosphate galactose-rhamnose-mannose-abequose; D-Tagatose; 6 Aminopenicillanic acid; 4 Hydroxyphenylacetic acid; Penicillin G; L-gulonate; Phenylacetic acid; Ferrioxamine-G; Salicin; D Galactosamine; Raffinose; O6 antigen x4 core oligosaccharide lipid A; Diacetyl C4H6O2; Cellobiose; R R 2 3 Butanediol C4H10O2; 1,3-Propanediol; Ribitol; Benzoate; D-Arabitol; Iron; KO-KDO-LIPID A; 3 Hydroxyphenylacetic acid; D Arabinose.

Boundary reactions, extracellular space, both ways: Calcium; Cob(I)alamin; D-Glucose; H+; H2O; Chloride; CO2; Co2+; Potassium; Magnesium; Manganese; Molybdate; Sodium; Ammonium; Nickel; Tungstate; O2; Copper; Phosphate; Zinc; Selenate; Selenite; Sulfate; Fe2+; Iron (Fe3+).

Boundary reactions, extracellular space, closed by default: Chitobiose.